Reaction: NADPH + Tibolone <-> NADP+ + 3beta-Hydroxytibolone (SABIO-RK)
MetaNetX Reaction: MNXR130359

Homo sapiens: With NAD(+) or NADP(+) as acceptor (EC 1.1.1), AKR1C2 (P52895). Source: Human cytosolic hydroxysteroid dehydrogenases of the aldo-keto reductase superfamily catalyze reduction of conjugated steroids: Implications for phase I and phase II steroid hormone metabolism (PMID 19218247).
  - NADPH + Tibolone => NADP+ + 3beta-Hydroxytibolone; rate law Substrate inhibition; recombinant; pH 7; concentration(Tibolone) 1e-07 to 5e-05 M, concentration(unknown compound) 0.0024 mg/ml, kcat/Km(Tibolone) 2.333e+05 M^-1 s^-1, concentration(NADPH) 1.2e-05 to 2.5e-05 M, Km(Tibolone) 8.7e-07 ± 3.4e-07 M, Ki(Tibolone) 7e-07 ± 2.9e-07 M, kcat 0.2117 ± 0.06167 s^-1
Homo sapiens: With NAD(+) or NADP(+) as acceptor (EC 1.1.1), AKR1C1 (Q04828). Source: Human cytosolic hydroxysteroid dehydrogenases of the aldo-keto reductase superfamily catalyze reduction of conjugated steroids: Implications for phase I and phase II steroid hormone metabolism (PMID 19218247).
  - Tibolone + NADPH => 3beta-Hydroxytibolone + NADP+; rate law Michaelis-Menten; recombinant; pH 7; Km(Tibolone) 7.6e-07 ± 1.3e-07 M, kcat/Km(Tibolone) 2e+04 M^-1 s^-1, concentration(NADPH) 1.2e-05 to 2.5e-05 M, concentration(Tibolone) 1e-07 to 5e-05 M, kcat 0.01467 ± 0.001 s^-1, concentration(unknown compound) 0.0029 mg/ml